A biochemical reaction

Equation:
Arabinan + H2O <=> Arabinan + L-Arabinose

Compounds:
  H2O (C00001, H2O)
  L-Arabinose (C00259, C5H10O5)
  Arabinan (C02474, (C15H24O12)n)

Pathways:
  Amino sugar and nucleotide sugar metabolism (map00520)
  Metabolic pathways (map01100)

Name of this reaction: alpha-L-arabinan arabinofuranohydrolase
KEGG reaction R01762

Enzymes:
  non-reducing end alpha-L-arabinofuranosidase (EC 3.2.1.55)

Orthologs:
  alpha-L-arabinofuranosidase (abfA, K01209): Arabidopsis ASD1, ASD2
  arabinoxylan arabinofuranohydrolase (xynD, K15921)
  non-reducing end alpha-L-arabinofuranosidase (abf1, K20844)
